Organism: Homo sapiens
Source: scConnect, family

Members (5):
1. S1PR1, S1PR2, S1PR3, S1PR4, S1PR5

Category: Lysophospholipid (S1P) receptors